Hydroperoxy eicosatetraenoic acid biosynthesis in Homo sapiens (Human)

Class: Lipid metabolism

Member: Polyunsaturated fatty acid lipoxygenase ALOX12, gene ALOX12, UniProt P18054, EC 1.13.11.-, 1.13.11.31, 1.13.11.33
  (5Z,8Z,11Z,14Z)-eicosatetraenoate + O2 => (12S)-hydroperoxy-(5Z,8Z,10E,14Z)-eicosatetraenoate [RHEA:10428] PMID:17493578, PMID:22984144, PMID:24282679, PMID:8319693, PMID:8500694
  (5Z,8Z,11Z,14Z)-eicosatetraenoate + O2 => (15S)-hydroperoxy-(5Z,8Z,11Z,13E)-eicosatetraenoate [RHEA:16869] PMID:17493578
  2 leukotriene A4 + O2 + 2 H2O => 2 lipoxin A4 [RHEA:48584] PMID:1851637, PMID:8250832
  2 leukotriene A4 + O2 + 2 H2O => 2 lipoxin B4 [RHEA:48588] PMID:8250832
  (14S)-hydroperoxy-(4Z,7Z,10Z,12E,16Z,19Z)-docosahexaenoate => (13S,14S)-epoxy-(4Z,7Z,9E,11E,16Z,19Z)-docosahexaenoate + H2O [RHEA:53532] PMID:23504711
  N-(5Z,8Z,11Z,14Z)-eicosatetraenoyl-L-alanine + O2 => N-(15S)-hydroperoxy-(5Z,8Z,11Z,13E)-eicosatetraenoyl-alanine [RHEA:50184] PMID:17493578
  N-(5Z,8Z,11Z,14Z)-eicosatetraenoyl-L-alanine + O2 => N-(12S)-hydroperoxy-(5Z,8Z,10E,14Z)-eicosatetraenoyl-alanine [RHEA:50172] PMID:17493578
  N-(5Z,8Z,11Z,14Z)-eicosatetraenoyl-gamma-aminobutanoate + O2 => N-(15S)-hydroperoxy-(5Z,8Z,11Z,13E)-eicosatetraenoyl-gamma-aminobutanoate [RHEA:50180] PMID:17493578
  N-(5Z,8Z,11Z,14Z)-eicosatetraenoyl-gamma-aminobutanoate + O2 => N-(12S)-hydroperoxy-(5Z,8Z,10E,14Z)-eicosatetraenoyl-gamma-aminobutanoate [RHEA:50176] PMID:17493578
  N-(5Z,8Z,11Z,14Z)-eicosatetraenoyl-glycine + O2 => N-(15S)-hydroperoxy-(5Z,8Z,11Z,13E)-eicosatetraenoyl-glycine [RHEA:50188] PMID:17493578
  N-(5Z,8Z,11Z,14Z)-eicosatetraenoyl-glycine + O2 => N-(12S)-hydroperoxy-(5Z,8Z,10E,14Z)-eicosatetraenoyl-glycine [RHEA:50168] PMID:17493578
  N-(5Z,8Z,11Z,14Z)-eicosatetraenoyl-taurine + O2 => N-(12S)-hydroperoxy-(5Z,8Z,10E,14Z)-eicosatetraenoyl-taurine [RHEA:50160] PMID:18311922
  N-(5Z,8Z,11Z,14Z)-eicosatetraenoyl-taurine + O2 => N-(15S)-hydroperoxy-(5Z,8Z,11Z,13E)-eicosatetraenoyl-taurine [RHEA:50156] PMID:18311922
  (4Z,7Z,10Z,13Z,16Z,19Z)-docosahexaenoate + O2 => (14S)-hydroperoxy-(4Z,7Z,10Z,12E,16Z,19Z)-docosahexaenoate [RHEA:41332] PMID:25036362, PMID:32404334
  (7S)-hydroperoxy-(4Z,8E,10Z,13Z,16Z,19Z)-docosahexaenoate + O2 => (7S,14S)-dihydroperoxy-(4Z,8E,10Z,12E,16Z,19Z)-docosahexaenoate [RHEA:64724] PMID:32404334
  (7S)-hydroperoxy-(4Z,8E,10Z,13Z,16Z,19Z)-docosahexaenoate + O2 => (7S,17S)-dihydroperoxy-(4Z,8E,10Z,13Z,15E,19Z)-docosahexaenoate [RHEA:64728] PMID:32404334
  (5Z,8Z,11Z,14Z,17Z)-eicosapentaenoate + O2 => (12S)-hydroperoxy-(5Z,8Z,10E,14Z,17Z)-eicosapentaenoate [RHEA:48704] PMID:22984144
  (8Z,11Z,14Z)-eicosatrienoate + O2 => (12S)-hydroperoxy-(8Z,10E,14Z)-eicosatrienoate [RHEA:41328] PMID:22984144
  (9Z,12Z)-octadecadienoate + O2 => (13S)-hydroperoxy-(9Z,11E)-octadecadienoate [RHEA:22780]
  (5Z,8Z,11Z)-eicosatrienoate + O2 => (12S)-hydroperoxy-(5Z,8Z,10E)-eicosatrienoate [RHEA:41324]
  (14R,15S)-epoxy-(5Z,8Z,11Z)-eicosatrienoate + O2 => (12S)-hydroperoxy-(14R,15S)-epoxy-(5Z,8Z,10E)-eicosatrienoate [RHEA:50276]
  (14S,15R)-epoxy-(5Z,8Z,11Z)-eicosatrienoate + O2 => (12S)-hydroperoxy-(14S,15R)-epoxy-(5Z,8Z,10E)-eicosatrienoate [RHEA:50284]
  Cofactors: Fe cation
  Regulation: Activated by EGF (PubMed:8912711). Arachidonic acid conversion is inhibited by (13S,14S)-epoxy-(4Z,7Z,9E,11E,16Z,19Z)-docosahexaenoate (13S,14S-epoxy-DHA) (PubMed:23504711). Arachidonate 12-lipoxygenase activity is decreased when PH decreases from 7.4 to 6 (By similarity).
  Location: Cytoplasm, cytosol. Membrane
  Function: Catalyzes the regio and stereo-specific incorporation of molecular oxygen into free and esterified polyunsaturated fatty acids generating lipid hydroperoxides that can be further reduced to the corresponding hydroxy species (PubMed:17493578, PubMed:18311922, PubMed:1851637, PubMed:32404334, PubMed:8319693, PubMed:8500694). Mainly converts arachidonate ((5Z,8Z,11Z,14Z)-eicosatetraenoate) to the specific bioactive lipid (12S)-hydroperoxyeicosatetraenoate/(12S)-HPETE (PubMed:17493578, PubMed:22984144, PubMed:24282679, PubMed:8319693, PubMed:8500694). Through the production of bioactive lipids like (12S)-HPETE it regulates different biological processes including platelet activation (PubMed:8319693, PubMed:8500694). It can also catalyze the epoxidation of double bonds of polyunsaturated fatty acids such as (14S)-hydroperoxy-docosahexaenoate/(14S)-HPDHA resulting in the formation of (13S,14S)-epoxy-DHA (PubMed:23504711). Furthermore, it may participate in the sequential oxidations of DHA ((4Z,7Z,10Z,13Z,16Z,19Z)-docosahexaenoate) to generate specialized pro-resolving mediators (SPMs) like resolvin D5 ((7S,17S)-diHPDHA) and (7S,14S)-diHPDHA, that actively down-regulate the immune response and have anti-aggregation properties with platelets (PubMed:32404334). An additional function involves a multistep process by which it transforms leukotriene A4/LTA4 into the bioactive lipids lipoxin A4/LXA4 and lipoxin B4/LXB4, both are vasoactive and LXA4 may regulate neutrophil function via occupancy of specific recognition sites (PubMed:8250832). Can also peroxidize linoleate ((9Z,12Z)-octadecadienoate) to (13S)-hydroperoxyoctadecadienoate/ (13S-HPODE) (By similarity). Due to its role in regulating both the expression of the vascular endothelial growth factor (VEGF, an angiogenic factor involved in the survival and metastasis of solid tumors) and the expression of integrin beta-1 (known to affect tumor cell migration and proliferation), it can be regarded as protumorigenic (PubMed:16638750, PubMed:22237009, PubMed:9751607). Important for cell survival, as it may play a role not only in proliferation but also in the prevention of apoptosis in vascular smooth muscle cells (PubMed:23578768).
  Evidence for the pathway: experimental (PMID:1851637)
Member: Arachidonate 12-lipoxygenase, 12R-type, gene ALOX12B, UniProt O75342, EC 1.13.11.-
  (5Z,8Z,11Z,14Z)-eicosatetraenoate + O2 => (12R)-hydroperoxy-(5Z,8Z,10E,14Z)-eicosatetraenoate [RHEA:41336] PMID:9618483, PMID:9837935
  N-[omega-(9Z,12Z)-octadecadienoyloxy]acyl-beta-D-glucosyl-(1<->1)-octadecasphing-4E-enine + O2 => N-[omega-(9R)-hydroperoxy-(10E,12Z)-octadecadienoyloxy]acyl-beta-D-glucosyl-(1<->1)-octadecasphing-4E-enine [RHEA:40495] PMID:21558561
  a N-[omega-(9Z,12Z)-octadecadienoyloxy]-acylsphin-4E-enine + O2 => a N-[omega-(9R)-hydroperoxy-(10E,12Z)-octadecadienoyloxy]-acylsphin-4E-enine [RHEA:41239] PMID:21558561
  (6Z,9Z,12Z)-octadecatrienoate + O2 => 10-hydroperoxy-(6Z,8E,12Z)-octadecatrienoate [RHEA:43476] PMID:9837935
  (4Z,7Z,10Z,13Z,16Z,19Z)-docosahexaenoate + O2 => 14-hydroperoxy-(4Z,7Z,10Z,12E,16Z,19Z)-docosahexaenoate [RHEA:43472] PMID:9837935
  (8Z,11Z,14Z)-eicosatrienoate + O2 => (8Z,10E,14Z)-12-hydroperoxyeicosatrienoate [RHEA:43468] PMID:9837935
  (5Z,8Z,11Z,14Z,17Z)-eicosapentaenoate + O2 => (5Z,7Z,8Z,10E,14Z,17Z)-12-hydroperoxyeicosapentaenoate [RHEA:41344] PMID:9837935
  (6Z,9Z,12Z)-octadecatrienoate + O2 => 10R-hydroperoxy-(6Z,8E,12Z)-octadecatrienoate [RHEA:41340] PMID:9837935
  1-O-methyl-(5Z,8Z,11Z,14Z)-eicosatetraenoate + O2 => 1-O-methyl (5Z,8Z,10E,12R,14Z)-hydroperoxyiecosatetraenoate [RHEA:41311]
  1-O-methyl-(5Z,8Z,11Z,14Z)-eicosatetraenoate + O2 => 1-O-methyl-8-hydroperoxy-(5Z,9E,11Z,14Z)-eicosatetraenoate [RHEA:43480]
  1-O-methyl-(5Z,8Z,11Z,14Z)-eicosatetraenoate + O2 => 1-O-methyl-(8R)-hydroperoxy-(5Z,9E,11Z,14Z)-eicosatrienoate [RHEA:61868]
  1-O-methyl-(9Z,12Z)-octadecadienoate + O2 => 1-O-methyl-(9R)-hydroperoxy-(10E,12Z)-octadecadienoate [RHEA:61872]
  1-O-methyl-20-hydroxy-(5Z,8Z,11Z,14Z)-eicosatetraenoate + O2 => 1-O-methyl-8-hydroperoxy-20-hydroxy-(5Z,9E,11Z,14Z)-eicosatetraenoate [RHEA:61876]
  1-O-methyl-20-hydroxy-(5Z,8Z,11Z,14Z)-eicosatetraenoate + O2 => 1-O-methyl-12-hydroperoxy-20-hydroxy-(5Z,8Z,10E,14Z)-eicosatetraenoate [RHEA:61880]
  1-O-methyl-20-hydroxy-(5Z,8Z,11Z,14Z)-eicosatetraenoate + O2 => 1-O-methyl-9-hydroperoxy-20-hydroxy-(5Z,7E,11Z,14Z)-eicosatetraenoate [RHEA:61884]
  1-O-methyl-(9Z,12Z)-octadecadienoate + O2 => 1-O-methyl-(13S)-hydroperoxy-(9Z,11E)-octadecadienoate [RHEA:41756]
  Cofactors: Fe cation
  Regulation: Increased by calcium.
  Location: Cytoplasm. Cytoplasm, perinuclear region
  Evidence for the pathway: experimental (PMID:21558561)
Member: Polyunsaturated fatty acid lipoxygenase ALOX15, gene ALOX15, UniProt P16050, EC 1.13.11.31, 1.13.11.33, 1.13.11.-, 1.13.11.12
  (5Z,8Z,11Z,14Z)-eicosatetraenoate + O2 => (12S)-hydroperoxy-(5Z,8Z,10E,14Z)-eicosatetraenoate [RHEA:10428] PMID:1944593
  (5Z,8Z,11Z,14Z)-eicosatetraenoate + O2 => (15S)-hydroperoxy-(5Z,8Z,11Z,13E)-eicosatetraenoate [RHEA:16869] PMID:17052953, PMID:1944593, PMID:24282679, PMID:8334154
  (9Z,12Z)-octadecadienoate + O2 => (13S)-hydroperoxy-(9Z,11E)-octadecadienoate [RHEA:22780] PMID:8334154
  (5Z,8Z,11Z,14Z)-eicosatetraenoate + 2 O2 => (14R,15S)-dihydroperoxy-(5Z,8Z,10E,12E)-eicosatetraenoate [RHEA:50928] PMID:8334154
  (5Z,8Z,11Z,14Z)-eicosatetraenoate + 2 O2 => (8S,15S)-dihydroperoxy-(5Z,9E,11Z,13E)-eicosatetraenoate [RHEA:50924] PMID:8334154
  (14S,15R)-epoxy-(5Z,8Z,11Z)-eicosatrienoate + O2 => (8S)-hydroperoxy-(14S,15R)-epoxy-(5Z,9E,11Z)-eicosatrienoate [RHEA:50288] PMID:25293588
  (14S,15R)-epoxy-(5Z,8Z,11Z)-eicosatrienoate + O2 => (12S)-hydroperoxy-(14S,15R)-epoxy-(5Z,8Z,10E)-eicosatrienoate [RHEA:50284] PMID:25293588
  (14R,15S)-epoxy-(5Z,8Z,11Z)-eicosatrienoate + O2 => (5S)-hydroperoxy-(14R,15S)-epoxy-(6E,8Z,11Z)-eicosatrienoate [RHEA:50280] PMID:25293588
  (14R,15S)-epoxy-(5Z,8Z,11Z)-eicosatrienoate + O2 => (12S)-hydroperoxy-(14R,15S)-epoxy-(5Z,8Z,10E)-eicosatrienoate [RHEA:50276] PMID:25293588
  (15R)-hydroperoxy-(5Z,8Z,11Z,13E)-eicosatetraenoate => 15-oxo-(5Z,8Z,11Z,13E)-eicosatetraenoate + H2O [RHEA:50152] PMID:23242647
  (15S)-hydroperoxy-(5Z,8Z,11Z,13E)-eicosatetraenoate => (14S,15S)-epoxy-(5Z,8Z,10E,12E)-eicosatetraenoate + H2O [RHEA:50140] PMID:23242647
  (12S)-hydroperoxy-(5Z,8Z,10E,14Z)-eicosatetraenoate => (8S)-hydroxy-(11S,12S)-epoxy-(5Z,9E,14Z)-eicosatrienoate [RHEA:50216]
  (4Z,7Z,10Z,13Z,16Z,19Z)-docosahexaenoate + O2 => (14S)-hydroperoxy-(4Z,7Z,10Z,12E,16Z,19Z)-docosahexaenoate [RHEA:41332] PMID:32404334
  (4Z,7Z,10Z,13Z,16Z,19Z)-docosahexaenoate + O2 => (17S)-hydroperoxy-(4Z,7Z,10Z,13Z,15E,19Z)-docosahexaenoate [RHEA:50840] PMID:32404334
  (7S)-hydroperoxy-(4Z,8E,10Z,13Z,16Z,19Z)-docosahexaenoate + O2 => (7S,14S)-dihydroperoxy-(4Z,8E,10Z,12E,16Z,19Z)-docosahexaenoate [RHEA:64724] PMID:32404334
  (7S)-hydroperoxy-(4Z,8E,10Z,13Z,16Z,19Z)-docosahexaenoate + O2 => (7S,17S)-dihydroperoxy-(4Z,8E,10Z,13Z,15E,19Z)-docosahexaenoate [RHEA:64728] PMID:32404334
  (4Z,7Z,10Z,13Z,16Z,19Z)-docosahexaenoate + O2 => (11S)-hydroperoxy-(4Z,7Z,9E,13Z,16Z,19Z)-docosahexaenoate [RHEA:64732] PMID:32404334
  (7Z,10Z,13Z,16Z,19Z)-docosapentaenoate + O2 => 14-hydroperoxy-(7Z,10Z,12E,16Z,19Z)-docosapentaenoate [RHEA:50836]
  (4Z,7Z,10Z,13Z,16Z)-docosapentaenoate + O2 => 14-hydroperoxy-(4Z,7Z,10Z,12E,16Z)-docosapentaenoate [RHEA:50824]
  N-(5Z,8Z,11Z,14Z)-eicosatetraenoyl-taurine + O2 => N-(12S)-hydroperoxy-(5Z,8Z,10E,14Z)-eicosatetraenoyl-taurine [RHEA:50160]
  N-(5Z,8Z,11Z,14Z)-eicosatetraenoyl-gamma-aminobutanoate + O2 => N-(12S)-hydroperoxy-(5Z,8Z,10E,14Z)-eicosatetraenoyl-gamma-aminobutanoate [RHEA:50176]
  N-(5Z,8Z,11Z,14Z)-eicosatetraenoyl-glycine + O2 => N-(12S)-hydroperoxy-(5Z,8Z,10E,14Z)-eicosatetraenoyl-glycine [RHEA:50168]
  N-(5Z,8Z,11Z,14Z)-eicosatetraenoyl-L-alanine + O2 => N-(12S)-hydroperoxy-(5Z,8Z,10E,14Z)-eicosatetraenoyl-alanine [RHEA:50172]
  N-(5Z,8Z,11Z,14Z)-eicosatetraenoyl-taurine + O2 => N-(15S)-hydroperoxy-(5Z,8Z,11Z,13E)-eicosatetraenoyl-taurine [RHEA:50156]
  N-(5Z,8Z,11Z,14Z)-eicosatetraenoyl-gamma-aminobutanoate + O2 => N-(15S)-hydroperoxy-(5Z,8Z,11Z,13E)-eicosatetraenoyl-gamma-aminobutanoate [RHEA:50180]
  N-(5Z,8Z,11Z,14Z)-eicosatetraenoyl-glycine + O2 => N-(15S)-hydroperoxy-(5Z,8Z,11Z,13E)-eicosatetraenoyl-glycine [RHEA:50188]
  N-(5Z,8Z,11Z,14Z)-eicosatetraenoyl-L-alanine + O2 => N-(15S)-hydroperoxy-(5Z,8Z,11Z,13E)-eicosatetraenoyl-alanine [RHEA:50184]
  Cofactors: Fe cation
  Regulation: Activity is increased by binding phosphatidylinositol phosphates, especially phosphatidylinositol 3,4-bisphosphate and phosphatidylinositol 4,5-bisphosphate (PubMed:17052953). Inactivated at 37 degrees Celsius by (13S)-hydroperoxy-(9Z,11E)-octadecadienoate (PubMed:8334154).
  Location: Cytoplasm, cytosol. Cell membrane; Peripheral membrane protein. Lipid droplet
  Function: Non-heme iron-containing dioxygenase that catalyzes the stereo-specific peroxidation of free and esterified polyunsaturated fatty acids generating a spectrum of bioactive lipid mediators (PubMed:17052953, PubMed:1944593, PubMed:24282679, PubMed:25293588, PubMed:32404334, PubMed:8334154). It inserts peroxyl groups at C12 or C15 of arachidonate ((5Z,8Z,11Z,14Z)-eicosatetraenoate) producing both 12-hydroperoxyeicosatetraenoate/12-HPETE and 15-hydroperoxyeicosatetraenoate/15-HPETE (PubMed:17052953, PubMed:1944593, PubMed:24282679, PubMed:8334154). It may then act on 12-HPETE to produce hepoxilins, which may show pro-inflammatory properties (By similarity). Can also peroxidize linoleate ((9Z,12Z)-octadecadienoate) to 13-hydroperoxyoctadecadienoate/13-HPODE (PubMed:8334154). May participate in the sequential oxidations of DHA ((4Z,7Z,10Z,13Z,16Z,19Z)-docosahexaenoate) to generate specialized pro-resolving mediators (SPMs)like resolvin D5 ((7S,17S)-diHPDHA) and (7S,14S)-diHPDHA, that actively down-regulate the immune response and have anti-aggregation properties with platelets (PubMed:32404334). Can convert epoxy fatty acids to hydroperoxy-epoxides derivatives followed by an intramolecular nucleophilic substitution leading to the formation of monocyclic endoperoxides (PubMed:25293588). Plays an important role during the maintenance of self-tolerance by peroxidizing membrane-bound phosphatidylethanolamine which can then signal the sorting process for clearance of apoptotic cells during inflammation and prevent an autoimmune response. In addition to its role in the immune and inflammatory responses, this enzyme may play a role in epithelial wound healing in the cornea through production of lipoxin A4 (LXA(4)) and docosahexaenoic acid-derived neuroprotectin D1 (NPD1; 10R,17S-HDHA), both lipid autacoids exhibit anti-inflammatory and neuroprotective properties. Furthermore, it may regulate actin polymerization which is crucial for several biological processes such as the phagocytosis of apoptotic cells. It is also implicated in the generation of endogenous ligands for peroxisome proliferator activated receptor (PPAR-gamma), hence modulating macrophage development and function. It may also exert a negative effect on skeletal development by regulating bone mass through this pathway. As well as participates in ER stress and downstream inflammation in adipocytes, pancreatic islets, and liver (By similarity). Finally, it is also involved in the cellular response to IL13/interleukin-13 (PubMed:21831839).
  Evidence for the pathway: experimental (PMID:1944593)
Member: Polyunsaturated fatty acid lipoxygenase ALOX15B, gene ALOX15B, UniProt O15296, EC 1.13.11.33, 1.13.11.-
  (5Z,8Z,11Z,14Z)-eicosatetraenoate + O2 => (15S)-hydroperoxy-(5Z,8Z,11Z,13E)-eicosatetraenoate [RHEA:16869] PMID:10625675, PMID:11956198, PMID:12704195, PMID:17493578, PMID:24282679, PMID:24497644, PMID:9177185, PMID:10542053, PMID:27145229, PMID:27435673
  (9Z,12Z)-octadecadienoate + O2 => 13-hydroperoxy-(9Z,11E)-octadecadienoate [RHEA:48848] PMID:27435673, PMID:10542053
  (5S)-hydroxy-(6E,8Z,11Z,14Z)-eicosatetraenoate + O2 => (5S)-hydroxy-(15S)-hydroperoxy-(6E,8Z,11Z,13E)-eicosatetraenoate [RHEA:53660] PMID:27145229
  (5Z,8Z,11Z,14Z)-eicosatetraenoate + O2 => 5-hydroperoxy-(6E,8Z,11Z,14Z)-eicosatetraenoate [RHEA:48844] PMID:10542053
  (5S,6R)-dihydroxy-(7E,9E,11Z,14Z)-eicosatetraenoate + O2 => (5S,6R)-dihydroxy-(15S)-hydroperoxy-(7E,9E,11Z,13E)-eicosatetraenoate [RHEA:53656] PMID:27145229
  (5S)-hydroperoxy-(6E,8Z,11Z,14Z)-eicosatetraenoate + O2 => (5S,15S)-dihydroperoxy-(6E,8Z,11Z,13E)-eicosatetraenoate [RHEA:53652] PMID:27145229
  2-(5Z,8Z,11Z,14Z-eicosatetraenoyl)-glycerol + O2 => 2-[15(S)-hydroperoxy-(5Z,8Z,11Z,13E)-eicosatetraenoyl]-glycerol [RHEA:53332] PMID:11956198
  (8S)-hydroperoxy-(5Z,9E,11Z,14Z)-eicosatetraenoate + O2 => (8S,15S)-dihydroperoxy-(5Z,9E,11Z,13E)-eicosatetraenoate [RHEA:50932] PMID:16112079
  N-(5Z,8Z,11Z,14Z)-eicosatetraenoyl-L-alanine + O2 => N-(15S)-hydroperoxy-(5Z,8Z,11Z,13E)-eicosatetraenoyl-alanine [RHEA:50184] PMID:17493578
  N-(5Z,8Z,11Z,14Z)-eicosatetraenoyl-gamma-aminobutanoate + O2 => N-(15S)-hydroperoxy-(5Z,8Z,11Z,13E)-eicosatetraenoyl-gamma-aminobutanoate [RHEA:50180] PMID:17493578
  N-(5Z,8Z,11Z,14Z)-eicosatetraenoyl-glycine + O2 => N-(15S)-hydroperoxy-(5Z,8Z,11Z,13E)-eicosatetraenoyl-glycine [RHEA:50188] PMID:17493578
  N-(5Z,8Z,11Z,14Z)-eicosatetraenoyl-taurine + O2 => N-(15S)-hydroperoxy-(5Z,8Z,11Z,13E)-eicosatetraenoyl-taurine [RHEA:50156] PMID:18311922
  2-(5Z,8Z,11Z,14Z-eicosatetraenoyl)-glycerol + O2 => 2-[12-hydroperoxy-(5Z,8Z,10E,14Z)-eicosatetraenoyl]-glycerol [RHEA:63224] PMID:11956198
  1-octadecanoyl-2-(5Z,8Z,11Z,14Z-eicosatetraenoyl)-sn-glycero-3-phosphocholine + O2 => 1-octadecanoyl-2-(15-hydroperoxy-5Z,8Z,11Z,13E-eicosatetraenoyl)-sn-glycero-3-phosphocholine [RHEA:63264] PMID:27435673
  a 1-acyl-2-(5Z,8Z,11Z,14Z-eicosatetraenoyl)-sn-glycero-3-phospho-(1D-myo-inositol) + O2 => a 1-acyl-2-(15-hydroperoxy-5Z,8Z,11Z,13E-eicosatetraenoyl)-sn-glycero-3-phospho-(1D-myo-inositol) [RHEA:63276] PMID:27435673
  a 1-acyl-2-(8Z,11Z,14Z-eicosatrienoyl)-sn-glycero-3-phospho-(1D-myo-inositol) + O2 => a 1-acyl-2-(15-hydroperoxy-8Z,11Z,13E-eicosatrienoyl)-sn-glycero-3-phospho-(1D-myo-inositol) [RHEA:63280] PMID:27435673
  1-octadecanoyl-2-(5Z,8Z,11Z,14Z)-eicosatetraenoyl-sn-glycero-3-phosphoethanolamine + O2 => 1-octadecanoyl-2-(15-hydroperoxy-5Z,8Z,11Z,13E-eicosatetraenoyl)-sn-glycero-3-phosphoethanolamine [RHEA:63268] PMID:27435673
  1-octadecanoyl-2-(5Z,8Z,11Z,14Z-eicosatetraenoyl)-sn-glycero-3-phospho-(1D-myo-inositol) + O2 => 1-octadecanoyl-2-(15-hydroperoxy-5Z,8Z,11Z,13E-eicosatetraenoyl)-sn-glycero-3-phospho-(1D-myo-inositol) [RHEA:63272] PMID:27435673
  (8Z,11Z,14Z)-eicosatrienoate + O2 => 15-hydroperoxy-(8Z,11Z,13E)-eicosatrienoate [RHEA:63312] PMID:27435673
  (7S)-hydroperoxy-(4Z,8E,10Z,13Z,16Z,19Z)-docosahexaenoate + O2 => (7S,17S)-dihydroperoxy-(4Z,8E,10Z,13Z,15E,19Z)-docosahexaenoate [RHEA:64728] PMID:32404334
  (5Z,8Z,11Z,14Z)-eicosatetraenoate + O2 => 15-hydroperoxy-(5Z,8Z,11Z,13E)-eicosatetraenoate [RHEA:48832] PMID:10542053
  Cofactors: Fe cation
  Location: [Isoform A]: Nucleus. Cytoplasm, cytosol. Cell membrane. Cytoplasm, cytoskeleton. Membrane; Peripheral membrane protein. Cell junction, adherens junction. Cell junction, focal adhesion
  Function: [Isoform A]: Non-heme iron-containing dioxygenase that catalyzes the stereo-specific peroxidation of free and esterified polyunsaturated fatty acids (PUFAs) generating a spectrum of bioactive lipid mediators (Probable) (PubMed:10542053, PubMed:10625675, PubMed:12704195, PubMed:17493578, PubMed:18311922, PubMed:24282679, PubMed:24497644, PubMed:32404334, PubMed:9177185). It inserts peroxyl groups at C15 of arachidonate ((5Z,8Z,11Z,14Z)-eicosatetraenoate) producing (15S)-hydroperoxyeicosatetraenoate/(15S)-HPETE (Probable) (PubMed:10625675, PubMed:11956198, PubMed:12704195, PubMed:17493578, PubMed:24282679, PubMed:24497644, PubMed:9177185). Also peroxidizes linoleate ((9Z,12Z)-octadecadienoate) to 13-hydroperoxyoctadecadienoate/13-HPODE (Probable) (PubMed:10542053, PubMed:27435673). Oxygenates arachidonyl derivatives such as 2-arachidonoylglycerol (2-AG) leading to the production and extracellular release of 15-hydroxyeicosatetraenoyl glycerol (15-HETE-G) that acts as a peroxisome proliferator-activated receptor alpha agonist (PubMed:11956198, PubMed:17493578, PubMed:18311922). Has the ability to efficiently class-switch ALOX5 pro-inflammatory mediators into anti-inflammatory intermediates (PubMed:27145229). Participates in the sequential oxidations of DHA ((4Z,7Z,10Z,13Z,16Z,19Z)-docosahexaenoate) to generate specialized pro-resolving mediators (SPMs) resolvin D5 ((7S,17S)-diHPDHA), which can actively down-regulate the immune response and have anti-aggregation properties with platelets (PubMed:32404334). In addition to free PUFAs hydrolyzed from phospholipids, it directly oxidizes PUFAs esterified to membrane-bound phospholipids (PubMed:27435673). Has no detectable 8S-lipoxygenase activity on arachidonate but reacts with (8S)-HPETE to produce (8S,15S)-diHPETE (Probable). May regulate progression through the cell cycle and cell proliferation (PubMed:11839751, PubMed:12704195). May also regulate cytokine secretion by macrophages and therefore play a role in the immune response (PubMed:18067895). May also regulate macrophage differentiation into proatherogenic foam cells (PubMed:22912809).
  Function: [Isoform B]: Does not convert arachidonic acid to 15S-hydroperoxyeicosatetraenoic acid/(15S)-HPETE.
  Evidence for the pathway: experimental (PMID:10542053)
Member: Hydroperoxide isomerase ALOXE3, gene ALOXE3, UniProt Q9BYJ1, EC 4.2.1.152, 5.4.4.7
  a hydroperoxyeicosatetraenoate => a hydroxy-epoxy-eicosatetraenoate [RHEA:55560] PMID:12881489, PMID:17045234, PMID:21558561
  (12R)-hydroperoxy-(5Z,8Z,10E,14Z)-eicosatetraenoate => (8R)-hydroxy-(11R,12R)-epoxy-(5Z,9E,14Z)-eicosatrienoate [RHEA:37939] PMID:12881489
  (12S)-hydroperoxy-(5Z,8Z,10E,14Z)-eicosatetraenoate => (8R)-hydroxy-(11S,12S)-epoxy-(5Z,9E,14Z)-eicosatrienoate [RHEA:37955] PMID:12881489
  (12S)-hydroperoxy-(5Z,8Z,10E,14Z)-eicosatetraenoate => (10R)-hydroxy-(11S,12S)-epoxy-(5Z,8Z,14Z)-eicosatrienoate [RHEA:37951] PMID:12881489
  (15S)-hydroperoxy-(5Z,8Z,11Z,13E)-eicosatetraenoate => (13R)-hydroxy-(14S,15S)-epoxy-(5Z,8Z,11Z)-eicosatrienoate [RHEA:37959] PMID:12881489
  (5S)-hydroperoxy-(6E,8Z,11Z,14Z)-eicosatetraenoate => 7R-hydroxy-5S,6S-epoxy-(8Z,11Z,14Z)-eicosatrienoate [RHEA:41251] PMID:17045234
  (13S)-hydroperoxy-(9Z,11E)-octadecadienoate => 11-hydroxy-(12S,13S)-epoxy-(9Z)-octadecenoate [RHEA:50212] PMID:20923767
  N-[omega-(9R)-hydroperoxy-(10E,12Z)-octadecadienoyloxy]acyl-beta-D-glucosyl-(1<->1)-octadecasphing-4E-enine => a N-[omega-(9R,10R)-epoxy-(13R)-hydroxy-(11E)-octadecenoyloxy]acyl-beta-D-glucosyl-(1<->1)-sphing-4E-enine [RHEA:40503] PMID:21558561
  a N-[omega-(9R)-hydroperoxy-(10E,12Z)-octadecadienoyloxy]-acylsphin-4E-enine => a N-[omega-(9R,10R)-epoxy-(13R)-hydroxy-(11E)-octadecenoyloxy]-acylsphing-4E-enine [RHEA:41243] PMID:21558561
  a hydroperoxyeicosatetraenoate => an oxoeicosatetraenoate + H2O [RHEA:55556] PMID:12881489
  (12R)-hydroperoxy-(5Z,8Z,10E,14Z)-eicosatetraenoate => 12-oxo-(5Z,8Z,10E,14Z)-eicosatetraenoate + H2O [RHEA:37943] PMID:12881489, PMID:21558561
  (12S)-hydroperoxy-(5Z,8Z,10E,14Z)-eicosatetraenoate => 12-oxo-(5Z,8Z,10E,14Z)-eicosatetraenoate + H2O [RHEA:37947] PMID:12881489
  (15S)-hydroperoxy-(5Z,8Z,11Z,13E)-eicosatetraenoate => 15-oxo-(5Z,8Z,11Z,13E)-eicosatetraenoate + H2O [RHEA:48636] PMID:12881489
  (13S)-hydroperoxy-(9Z,11E)-octadecadienoate => 13-oxo-(9Z,11E)-octadecadienoate + H2O [RHEA:48716] PMID:20923767
  (8S)-hydroperoxy-(5Z,9E,11Z,14Z)-eicosatetraenoate => (10R)-hydroxy-(8S,9S)-epoxy-(5Z,11Z,14Z)-eicosatrienoate [RHEA:37931]
  (8R)-hydroperoxy-(5Z,9E,11Z,14Z)-eicosatetraenoate => 8-oxo-(5Z,9E,11Z,14Z)-eicosatetraenoate + H2O [RHEA:37935]
  (8S)-hydroperoxy-(5Z,9E,11Z,14Z)-eicosatetraenoate => 8-oxo-(5Z,9E,11Z,14Z)-eicosatetraenoate + H2O [RHEA:37927]
  Cofactors: Fe cation
  Regulation: Lipoxygenase activity is activated by 13(S)-HPODE leading to an active free ferric enzyme (PubMed:20921226). The lipoxygenase and hydroperoxide isomerase activities are in competition and are reciprocally regulated by oxygen (PubMed:20923767). The oxygen reacts with an epoxyallylic radical intermediate leading to an epoxyallylic peroxyl radical, which, due to its limited reactivity within the enzyme active site, it dissociates and leaves the enzyme in the activated free ferric state (PubMed:20923767).
  Location: Cytoplasm
  Function: Non-heme iron-containing lipoxygenase which is atypical in that it displays a prominent hydroperoxide isomerase activity and a reduced lipoxygenases activity (PubMed:12881489, PubMed:17045234, PubMed:20921226, PubMed:20923767). The hydroperoxide isomerase activity catalyzes the isomerization of hydroperoxides, derived from arachidonic and linoleic acid by ALOX12B, into hepoxilin-type epoxyalcohols and ketones (PubMed:12881489, PubMed:17045234, PubMed:20923767). In presence of oxygen, oxygenates polyunsaturated fatty acids, including arachidonic acid, to produce fatty acid hydroperoxides (PubMed:20921226). In the skin, acts downstream of ALOX12B on the linoleate moiety of esterified omega-hydroxyacyl-sphingosine (EOS) ceramides to produce an epoxy-ketone derivative, a crucial step in the conjugation of omega-hydroxyceramide to membrane proteins (PubMed:21558561). Therefore plays a crucial role in the synthesis of corneocytes lipid envelope and the establishment of the skin barrier to water loss (PubMed:21558561). In parallel, it may have a signaling function in barrier formation through the production of hepoxilins metabolites (PubMed:21558561). Also plays a role in adipocyte differentiation through hepoxilin A3 and hepoxilin B3 production which in turn activate PPARG (By similarity). Through the production of hepoxilins in the spinal cord, it may regulate inflammatory tactile allodynia (By similarity).
  Evidence for the pathway: experimental (PMID:12881489)
